Reaction: H2O + GD1b <-> N-Acetylneuraminate + D-Galactosyl-N-acetyl-D-galactosaminyl-(N-acetylneuraminyl)-D-galactosyl-D-glucosylceramide (SABIO-RK)

Homo sapiens: exo-alpha-sialidase (EC 3.2.1.18).
  - H2O + GD1b => D-Galactosyl-N-acetyl-D-galactosaminyl-(N-acetylneuraminyl)-D-galactosyl-D-glucosylceramide + N-Acetylneuraminate; recombinant; pH 3.8, 37 °C; concentration(GD1b) 3e-05 to 0.0006 M, Vmax 2e-08 mol s^-1 g^-1, Km(GD1b) 8.5e-05 M, concentration(unknown compound) 0.25 mg/ml
  - H2O + GD1b => D-Galactosyl-N-acetyl-D-galactosaminyl-(N-acetylneuraminyl)-D-galactosyl-D-glucosylceramide + N-Acetylneuraminate; recombinant; pH 3.8, 37 °C; Vmax 5.167e-08 mol s^-1 g^-1, Km(GD1b) 8.1e-05 M, concentration(unknown compound) 0.25 mg/ml, concentration(Triton X-100) 0.001, concentration(GD1b) 3e-05 to 0.0006 M
Homo sapiens: exo-alpha-sialidase (EC 3.2.1.18). Source: Human brain sialidase (PMID 4994328).
  - GD1b + H2O => N-Acetylneuraminate + D-Galactosyl-N-acetyl-D-galactosaminyl-(N-acetylneuraminyl)-D-galactosyl-D-glucosylceramide; tissue cerebral cortex; pH 4.4, 37 °C; Km(GD1b) 0.0001 M, Vmax 7.222e-12 mol/s
Homo sapiens: exo-alpha-sialidase (EC 3.2.1.18), NEU2 (Q9Y3R4). Source: Properties of recombinant human cytosolic sialidase HsNEU2. The enzyme hydrolyzes monomerically dispersed GM1 ganglioside molecules (PMID 14613940).
  - GD1b + H2O => N-Acetylneuraminate + D-Galactosyl-N-acetyl-D-galactosaminyl-(N-acetylneuraminyl)-D-galactosyl-D-glucosylceramide; rate law Michaelis-Menten; recombinant; pH 5.6, 37 °C; Vmax 0.000125 mol s^-1 g^-1, Km(GD1b) 0.00059 M, concentration(unknown compound) 0.0002 mg/ml
  - GD1b + H2O => N-Acetylneuraminate + D-Galactosyl-N-acetyl-D-galactosaminyl-(N-acetylneuraminyl)-D-galactosyl-D-glucosylceramide; rate law Michaelis-Menten; recombinant; pH 7, 37 °C; concentration(unknown compound) 0.0015 mg/ml, Vmax 1.333e-05 mol s^-1 g^-1, Km(GD1b) 0.00059 M
  - H2O + GD1b => N-Acetylneuraminate + D-Galactosyl-N-acetyl-D-galactosaminyl-(N-acetylneuraminyl)-D-galactosyl-D-glucosylceramide; rate law Michaelis-Menten; recombinant; pH 5.6, 37 °C; Km(GD1b) 0.00051 M, Vmax 9.083e-05 mol s^-1 g^-1, concentration(unknown compound) 0.0002 mg/ml
  - H2O + GD1b => N-Acetylneuraminate + D-Galactosyl-N-acetyl-D-galactosaminyl-(N-acetylneuraminyl)-D-galactosyl-D-glucosylceramide; rate law Michaelis-Menten; recombinant; pH 7, 37 °C; concentration(unknown compound) 0.0015 mg/ml, Vmax 3.667e-05 mol s^-1 g^-1, Km(GD1b) 0.00051 M
Rattus norvegicus: exo-alpha-sialidase (EC 3.2.1.18). Source: The purification and properties of a mammalian neuraminidase (sialidase) (PMID 4711815).
  - GD1b + H2O => N-Acetylneuraminate + D-Galactosyl-N-acetyl-D-galactosaminyl-(N-acetylneuraminyl)-D-galactosyl-D-glucosylceramide; tissue heart; pH 5, 37 °C; Km(GD1b) 0.0001 M, concentration(GD1b) 0 to 0.00035 M, Vmax 1.833e-07 mol s^-1 g^-1